Relations of Homo sapiens PTCHD1 in Comparative Toxicogenomics Database, through Pathway Commons
Pathway Commons computed the links between genes from records about chemicals. Many just mean that two genes share a chemical or a treatment in the cited papers.

PTCHD1 has its expression controlled by NOG [PMID 27188386].
PTCHD1 is affected by CGP 52608 [PMID 28238834]; aflatoxin B1 [PMID 22100608]; aristolochic acid A [PMID 33212167]; atrazine [PMID 22378314]; benzo[a]pyrene [PMID 22316170, 27901495]; bisphenol A [PMID 28505145, 31601247]; dorsomorphin [PMID 27188386]; entinostat [PMID 26272509, 27188386]; fulvestrant [PMID 31601247]; lead(0) [PMID 28903495]; panobinostat [PMID 26272509, 27188386]; silicon dioxide [PMID 23806026]; sunitinib [PMID 31533062]; tunicamycin [PMID 22378314]; valproic acid [PMID 25979313, 29154799].
PTCHD1 is in a complex with RORA.